MNXR153727: L-galactonate oxidoreductase

Reaction: NADH + D-Tagaturonate = L-galactonate + NAD(+)
Mass and charge balanced.
Compounds:
- NADH (MNXM10; chebi:57945), C21H27N7O14P2, charge -2, SMILES NC(=O)C1=CN([C@@H]2O[C@H](COP(=O)([O-])OP(=O)([O-])OC[C@H]3O[C@@H](N4C=NC5=C4N=CN=C5N)[C@H](O)[C@@H]3O)[C@@H](O)[C@H]2O)C=CC1
- D-Tagaturonate (MNXM728349; keggC:C00558), C6H10O7, charge 0, SMILES O=C(O)[C@H]1OC(O)(CO)[C@@H](O)[C@H]1O
- L-galactonate (MNXM636; chebi:53071), C6H11O7, charge -1, SMILES O=C([O-])[C@@H](O)[C@H](O)[C@H](O)[C@@H](O)CO
- NAD(+) (MNXM8; chebi:57540), C21H26N7O14P2, charge -1, SMILES NC(=O)C1=CC=C[N+]([C@@H]2O[C@H](COP(=O)([O-])OP(=O)([O-])OC[C@H]3O[C@@H](N4C=NC5=C4N=CN=C5N)[C@H](O)[C@@H]3O)[C@@H](O)[C@H]2O)=C1
EC numbers: 1.1.1.414 (L-galactonate 5-dehydrogenase); 1.1.1.M8

The same reaction in each source database:
- BiGG GALCTLO (L-galactonate oxidoreductase): H+ + Nicotinamide adenine dinucleotide - reduced + D-Tagaturonate = L-Galactonate + Nicotinamide adenine dinucleotide
- KEGG R12146 (L-galactonate:NAD+ 5-oxidoreductase): L-Galactonate + NAD+ <=> D-Tagaturonate + NADH + H+
